kaempferol 3-O-beta-D-glucosyl-(1->2)-glucoside (cpd25021) in ModelSEED biochemistry

formula C27H28O16, charge -2, mass 610.0; SMILES O=c1c(O[C@@H]2O[C@H](CO)[C@@H](O)[C@H](O)[C@H]2O[C@@H]2O[C@H](CO)[C@@H](O)[C@H](O)[C@H]2O)c(-c2ccc(O)cc2)oc2cc([O-])cc([O-])c12; InChIKey LKZDFKLGDGSGEO-UJECXLDQSA-L

Synonyms: kaempferol 3-O-beta-D-glucosyl-(1->2)-beta-D-glucoside; kaempferol-3-O-sophoroside

MetaCyc CPD-8067

Consumed in:
- UDP + H+ + kaempferol 3-O-beta-D-glucosyl-(1->2)-glucoside => Kaempferol 3-O-glucoside + UDP-GLUCOSE (rxn24755, EC 2.4.1.239)
- kaempferol 3-O-beta-D-glucosyl-(1->2)-glucoside + UDP-GLUCOSE => UDP + H+ + kaempferol 3-O-beta-D-glucosyl-(1->2)-glucosyl-(1->2)-beta-D-glucoside (rxn24757, EC 2.4.1.240)
- UDP + H+ + kaempferol 3-O-beta-D-glucosyl-(1->2)-glucoside => UDP-glucose + Kaempferol 3-O-glucoside (rxn37351, EC 2.4.1.239)
- UDP-glucose + kaempferol 3-O-beta-D-glucosyl-(1->2)-glucoside => UDP + H+ + kaempferol 3-O-beta-D-glucosyl-(1->2)-glucosyl-(1->2)-beta-D-glucoside (rxn37352, EC 2.4.1.240)
- UDP-L-rhamnose + kaempferol 3-O-beta-D-glucosyl-(1->2)-glucoside => UDP + kaempferol 3-O-rhamnosyl(1->2)glucoside-7-O-rhamnoside (rxn45652)